A compound

Properties
Formula: C9H16O5S
Exact mass: 236.0718
Mol weight: 236.29

Reactions
2-Oxo-6-methylthiohexanoic acid + Acetyl-CoA + H2O <=> this compound + CoA (R08627, EC 2.3.3.17)
this compound <=> 3-(4'-Methylthio)butylmalic acid (R08628, EC 4.2.1.170)

Pathways
2-Oxocarboxylic acid metabolism (map01210)

The compound described above: 2-(4'-Methylthio)butylmalic acid
KEGG compound C17218
Also called: 2-(4'-Methylthio)butylmalate

Cross-references
PubChem: 96023626
ChEBI: 80966
KNApSAcK: C00007644
J-GLOBAL: J2.805.987F
